RHEA:62056: alpha-Neu5Ac-(2->3)-beta-D-Gal-(1->4)-beta-D-GlcNAc-(1->3)-beta-D-Gal-(1->4)-beta-D-GlcNAc-(1->3)-beta-D-Gal-(1->4)-beta-D-GlcNAc + GDP-beta-L-fucose = alpha-Neu5Ac-(2->3)-beta-D-Gal-(1->4)-[alpha-L-Fuc-(1->3)]-beta-D-GlcNAc-(1->3)-beta-D-Gal-(1->4)-beta-D-GlcNAc-(1->3)-beta-D-Gal-(1->4)-beta-D-GlcNAc + GDP + H(+)

Left side:
- alpha-Neu5Ac-(2->3)-beta-D-Gal-(1->4)-beta-D-GlcNAc-(1->3)-beta-D-Gal-(1->4)-beta-D-GlcNAc-(1->3)-beta-D-Gal-(1->4)-beta-D-GlcNAc [N-acetyl-α-neuraminosyl-(2→3)-β-D-galactosyl-(1→4)-N-acetyl-β-D-glucosaminyl-(1→3)-β-D-galactosyl-(1→4)-N-acetyl-β-D-glucosaminyl-(1→3)-β-D-galactosyl-(1→4)-N-acetyl-β-D-glucosamine(1−)]: CHEBI:145399; formula C53H87N4O39, charge -1; SMILES CC(=O)N[C@H]1[C@H](O[C@H]2[C@@H](O)[C@@H](CO)O[C@@H](O[C@H]3[C@H](O)[C@@H](NC(C)=O)[C@H](O[C@H]4[C@@H](O)[C@@H](CO)O[C@@H](O[C@H]5[C@H](O)[C@@H](NC(C)=O)C(O)O[C@@H]5CO)[C@@H]4O)O[C@@H]3CO)[C@@H]2O)O[C@H](CO)[C@@H](O[C@@H]2O[C@H](CO)[C@H](O)[C@H](O[C@]3(C(=O)[O-])C[C@H](O)[C@@H](NC(C)=O)[C@H]([C@H](O)[C@H](O)CO)O3)[C@H]2O)[C@@H]1O
- GDP-beta-L-fucose [GDP-β-L-fucose(2−)]: CHEBI:57273; formula C16H23N5O15P2, charge -2; SMILES C[C@@H]1O[C@H](OP(=O)([O-])OP(=O)([O-])OC[C@H]2O[C@@H](n3cnc4c(=O)[nH]c(N)nc43)[C@H](O)[C@@H]2O)[C@@H](O)[C@H](O)[C@@H]1O
Right side:
- alpha-Neu5Ac-(2->3)-beta-D-Gal-(1->4)-[alpha-L-Fuc-(1->3)]-beta-D-GlcNAc-(1->3)-beta-D-Gal-(1->4)-beta-D-GlcNAc-(1->3)-beta-D-Gal-(1->4)-beta-D-GlcNAc [N-acetyl-α-neuraminosyl-(2→3)-β-D-galactosyl-(1→4)-[α-L-Fuc-(1→3)]-N-acetyl-β-D-glucosaminyl-(1→3)-β-D-galactosyl-(1→4)-N-acetyl-β-D-glucosaminyl-(1→3)-β-D-galactosyl-(1→4)-N-acetyl-β-D-glucosamine(1−)]: CHEBI:145398; formula C59H97N4O43, charge -1; SMILES CC(=O)N[C@H]1[C@H](O[C@H]2[C@@H](O)[C@@H](CO)O[C@@H](O[C@H]3[C@H](O)[C@@H](NC(C)=O)C(O)O[C@@H]3CO)[C@@H]2O)O[C@H](CO)[C@@H](O[C@@H]2O[C@H](CO)[C@H](O)[C@H](O[C@@H]3O[C@H](CO)[C@@H](O[C@@H]4O[C@H](CO)[C@H](O)[C@H](O[C@]5(C(=O)[O-])C[C@H](O)[C@@H](NC(C)=O)[C@H]([C@H](O)[C@H](O)CO)O5)[C@H]4O)[C@H](O[C@@H]4O[C@@H](C)[C@@H](O)[C@@H](O)[C@@H]4O)[C@H]3NC(C)=O)[C@H]2O)[C@@H]1O
- GDP [GDP(3−)]: CHEBI:58189; formula C10H12N5O11P2, charge -3; SMILES Nc1nc2c(ncn2[C@@H]2O[C@H](COP(=O)([O-])OP(=O)([O-])[O-])[C@@H](O)[C@H]2O)c(=O)[nH]1
- H(+) [hydron]: CHEBI:15378; formula H, charge 1; SMILES [H+]
Reaction SMILES (left to right): [H][C@@]1([C@H](O)[C@H](O)CO)O[C@@](O[C@H]2[C@@H](O)[C@@H](CO)O[C@@H](O[C@H]3[C@H](O)[C@@H](NC(C)=O)[C@H](O[C@H]4[C@@H](O)[C@@H](CO)O[C@@H](O[C@H]5[C@H](O)[C@@H](NC(C)=O)[C@H](O[C@H]6[C@@H](O)[C@@H](CO)O[C@@H](O[C@H]7[C@H](O)[C@@H](NC(C)=O)C(O)O[C@@H]7CO)[C@@H]6O)O[C@@H]5CO)[C@@H]4O)O[C@@H]3CO)[C@@H]2O)(C(=O)[O-])C[C@H](O)[C@H]1NC(C)=O.C[C@@H]1O[C@H](OP(=O)([O-])OP(=O)([O-])OC[C@H]2O[C@@H](N3/C=N\C4=C3N=C(N)NC4=O)[C@H](O)[C@@H]2O)[C@@H](O)[C@H](O)[C@@H]1O>>[H][C@@]1([C@H](O)[C@H](O)CO)O[C@@](O[C@H]2[C@@H](O)[C@@H](CO)O[C@@H](O[C@H]3[C@H](O[C@@H]4O[C@@H](C)[C@@H](O)[C@@H](O)[C@@H]4O)[C@@H](NC(C)=O)[C@H](O[C@H]4[C@@H](O)[C@@H](CO)O[C@@H](O[C@H]5[C@H](O)[C@@H](NC(C)=O)[C@H](O[C@H]6[C@@H](O)[C@@H](CO)O[C@@H](O[C@H]7[C@H](O)[C@@H](NC(C)=O)C(O)O[C@@H]7CO)[C@@H]6O)O[C@@H]5CO)[C@@H]4O)O[C@@H]3CO)[C@@H]2O)(C(=O)[O-])C[C@H](O)[C@H]1NC(C)=O.NC1=NC2=C(N=CN2[C@@H]2O[C@H](COP(=O)([O-])OP(=O)([O-])[O-])[C@@H](O)[C@H]2O)C(=O)N1.[H+]
Status: approved, chemically balanced.
Specific form of: an N-acetyl-alpha-neuraminyl-(2->3)-beta-D-galactosyl-(1->4)-N-acetyl-beta-D-glucosaminyl derivative + GDP-beta-L-fucose = an alpha-Neu5Ac-(2->3)-beta-D-Gal-(1->4)-[alpha-L-Fuc-(1->3)]-beta-D-GlcNAc derivative + GDP + H(+) (RHEA:56076)

Enzymes curated in Swiss-Prot (4 proteins, 4 organisms):
- Homo sapiens (Human): FUT7, Alpha-(1,3)-fucosyltransferase 7 (Q11130; physiological direction left-to-right; experimental; PMID:9461592, PMID:9473504)
- Bos taurus (Bovine): FUT7, Alpha-(1,3)-fucosyltransferase 7 (G3MZR2; physiological direction left-to-right; by similarity)
- Mus musculus (Mouse): Fut7, Alpha-(1,3)-fucosyltransferase 7 (Q11131; physiological direction left-to-right; by similarity)
- Rattus norvegicus (Rat): Fut7, Alpha-(1,3)-fucosyltransferase 7 (Q712G6; physiological direction left-to-right; by similarity)

Literature: PMID:9461592, PMID:9473504
